ModelSEED biochemistry: compounds

Arecatannin A1 (cpd19345): formula C45H38O18, charge 0, mass 866.0; SMILES Oc1cc(O)c2c(c1)O[C@H](c1ccc(O)c(O)c1)[C@H](O)[C@H]2c1c(O)cc(O)c2c1O[C@H](c1ccc(O)c(O)c1)[C@H](O)[C@H]2c1c(O)cc(O)c2c1O[C@H](c1ccc(O)c(O)c1)[C@@H](O)C2; InChIKey MOJZMWJRUKIQGL-POEQRLLMSA-N; KEGG C17894
Arecatannin A3 (cpd19346): formula C75H62O30, charge 0, mass 1442.0; SMILES Oc1cc(O)c2c(c1)O[C@H](c1ccc(O)c(O)c1)[C@H](O)[C@H]2c1c(O)cc(O)c2c1O[C@H](c1ccc(O)c(O)c1)[C@H](O)[C@H]2c1c(O)cc(O)c2c1O[C@H](c1ccc(O)c(O)c1)[C@H](O)[C@H]2c1c(O)cc(O)c2c1O[C@H](c1ccc(O)c(O)c1)[C@H](O)[C@H]2c1c(O)cc(O)c2c1O[C@H](c1ccc(O)c(O)c1)[C@@H](O)C2; InChIKey QRFZGLTZLZZHCM-QSFSAXMJSA-N; KEGG C17895
Arecatannin B2 (cpd19347): formula C75H62O30, charge 0, mass 1442.0; SMILES Oc1cc(O)c2c(c1)O[C@H](c1ccc(O)c(O)c1)[C@H](O)[C@H]2c1c(O)cc(O)c2c1O[C@H](c1ccc(O)c(O)c1)[C@H](O)[C@H]2c1c(O)cc(O)c2c1O[C@H](c1ccc(O)c(O)c1)[C@H](O)[C@H]2c1c(O)cc(O)c2c1O[C@H](c1ccc(O)c(O)c1)[C@H](O)[C@H]2c1c(O)cc2c(c1O)C[C@H](O)[C@@H](c1ccc(O)c(O)c1)O2; InChIKey OPJKXOWSIGSXPM-BFRGWOJKSA-N; KEGG C17896
Arecatannin C1 (cpd19348): formula C45H38O18, charge 0, mass 866.0; SMILES Oc1cc(O)c2c(c1)O[C@H](c1ccc(O)c(O)c1)[C@H](O)[C@H]2c1c(O)cc(O)c2c1O[C@H](c1ccc(O)c(O)c1)[C@@H](O)[C@@H]2c1c(O)cc(O)c2c1O[C@H](c1ccc(O)c(O)c1)[C@@H](O)C2; InChIKey MOJZMWJRUKIQGL-LKMJJRCWSA-N; KEGG C17897
Simiarenol (cpd19349): formula C30H50O, charge 0, mass 426.0; SMILES CC(C)[C@H]1CC[C@@H]2[C@]1(C)CC[C@]1(C)[C@H]3CC=C4[C@@H](CC[C@H](O)C4(C)C)[C@]3(C)CC[C@@]21C; InChIKey XVXPXUMUGATHPD-JMJRLLIOSA-N; KEGG C17901
Ephedroxane (cpd19350): formula C11H13NO2, charge 0, mass 191.0; SMILES C[C@H]1[C@@H](c2ccccc2)OC(=O)N1C; InChIKey MNYARIILPGRTQL-WPRPVWTQSA-N; KEGG C17902
alpha-Allokainic acid (cpd19351): formula C10H14NO4, charge -1, mass 213.0; SMILES C=C(C)[C@@H]1C[NH2+][C@H](C(=O)[O-])[C@H]1CC(=O)[O-]; InChIKey VLSMHEGGTFMBBZ-ZKWXMUAHSA-M; KEGG C17904
Cannabisin A (cpd19352): formula C34H30N2O8, charge 0, mass 594.0; SMILES O=C(NCCc1ccc(O)cc1)c1cc2cc(O)c(O)cc2c(-c2ccc(O)c(O)c2)c1C(=O)NCCc1ccc(O)cc1; InChIKey CLNINZAIEQRASP-UHFFFAOYSA-N; KEGG C17905
Cannabisin B (cpd19353): formula C34H32N2O8, charge 0, mass 596.0; SMILES O=C(NCCc1ccc(O)cc1)C1=Cc2cc(O)c(O)cc2[C@H](c2ccc(O)c(O)c2)[C@H]1C(=O)NCCc1ccc(O)cc1; InChIKey XENYXHLAFMZULS-ACHIHNKUSA-N; KEGG C17906
Cannabisin C (cpd19354): formula C35H34N2O8, charge 0, mass 610.0; SMILES COc1cc2c(cc1O)[C@H](c1ccc(O)c(O)c1)[C@@H](C(=O)NCCc1ccc(O)cc1)C(C(=O)NCCc1ccc(O)cc1)=C2; InChIKey KTJXNTJMKBMZKA-LQJZCPKCSA-N; KEGG C17907
Cannabisin D (cpd19355): formula C36H36N2O8, charge 0, mass 624.0; SMILES COc1cc([C@H]2c3cc(O)c(OC)cc3C=C(C(=O)NCCc3ccc(O)cc3)[C@@H]2C(=O)NCCc2ccc(O)cc2)ccc1O; InChIKey XYTYRVFKBJENPE-HEVIKAOCSA-N; KEGG C17908
Cannabisin E (cpd19356): formula C36H38N2O9, charge 0, mass 642.0; SMILES COc1cc([C@@H](O)[C@@H](Oc2ccc(/C=C/C(=O)NCCc3ccc(O)cc3)cc2OC)C(=O)NCCc2ccc(O)cc2)ccc1O; InChIKey RMSITXIMTOOGNZ-IYFCKDFNSA-N; KEGG C17909
Cannabisin F (cpd19357): formula C36H36N2O8, charge 0, mass 624.0; SMILES COc1cc(/C=C(\Oc2ccc(/C=C/C(=O)NCCc3ccc(O)cc3)cc2OC)C(=O)NCCc2ccc(O)cc2)ccc1O; InChIKey JCUQMHMUDDMCSX-AADBSILNSA-N; KEGG C17910
Cannabisin G (cpd19358): formula C36H36N2O8, charge 0, mass 624.0; SMILES COc1cc(/C=C(C(=O)NCCc2ccc(O)cc2)\C(=C/c2ccc(O)c(OC)c2)C(=O)NCCc2ccc(O)cc2)ccc1O; InChIKey FGAVHWSCPSBSMG-CZYCKNNWSA-N; KEGG C17911
Grandifloric acid (cpd19359): formula C20H29O3, charge -1, mass 318.0; SMILES C=C1[C@@H]2CC[C@H]3[C@]4(C)CCC[C@@](C)(C(=O)[O-])[C@H]4CC[C@]3(C2)[C@H]1O; InChIKey GVGJRXSJJHLPGZ-DZAVYMGKSA-M; KEGG C17956
Deltorphin A (cpd19361): formula C44H62N10O10S2, charge 0, mass 954.0; SMILES CSCC[C@H](NC(=O)[C@H](CC(C)C)NC(=O)[C@H](Cc1cnc[nH]1)NC(=O)[C@H](Cc1ccccc1)NC(=O)[C@@H](CCSC)NC(=O)[C@@H]([NH3+])Cc1ccc(O)cc1)C(=O)N[C@@H](CC(=O)[O-])C(N)=O; InChIKey BHSURCCZOBVHJJ-NWOHMYAQSA-N; synonyms Dermenkephalin; KEGG C18010
Tricaine (cpd19362): formula C9H11NO2, charge 0, mass 165.0; SMILES CCOC(=O)c1cccc(N)c1; InChIKey ZMCBYSBVJIMENC-UHFFFAOYSA-N; synonyms 3-Aminobenzoic acid; m-Aminobenzoate; KEGG C18090
Iopodic acid (cpd19364): formula C12H12I3N2O2, charge -1, mass 598.0; SMILES CN(C)/C=N/c1c(I)cc(I)c(CCC(=O)[O-])c1I; InChIKey YQNFBOJPTAXAKV-OMCISZLKSA-M; KEGG C18093
Deltorphin B (cpd19366): formula C38H54N8O10, charge 0, mass 782.0; SMILES CC(C)[C@H](NC(=O)[C@H](CCC(=O)[O-])NC(=O)[C@H](Cc1ccccc1)NC(=O)[C@@H](C)NC(=O)[C@@H]([NH3+])Cc1ccc(O)cc1)C(=O)N[C@H](C(=O)NCC(N)=O)C(C)C; InChIKey NUNBRHVOPFWRRG-RCEFDBTISA-N; synonyms Deltorphin II; KEGG C18095
Deltorphin C (cpd19367): formula C37H52N8O10, charge 0, mass 768.0; SMILES CC(C)[C@H](NC(=O)[C@H](CC(=O)[O-])NC(=O)[C@H](Cc1ccccc1)NC(=O)[C@@H](C)NC(=O)[C@@H]([NH3+])Cc1ccc(O)cc1)C(=O)N[C@H](C(=O)NCC(N)=O)C(C)C; InChIKey CJAORFIPPWIGPG-QXYJMILXSA-N; synonyms Deltorphin I; KEGG C18097
1,2,3,7,8-Pentachlorodibenzodioxin (cpd19369): formula C12H3Cl5O2, charge 0, mass 354.0; SMILES Clc1cc2c(cc1Cl)Oc1c(cc(Cl)c(Cl)c1Cl)O2; InChIKey FSPZPQQWDODWAU-UHFFFAOYSA-N; synonyms 1,2,3,7,8-PeCDD; 1,2,3,7,8-Pentachlorodibenzo-p-dioxin; PCDD 54; KEGG C18099
1,2,3,4,7,8-Hexachlorodibenzodioxin (cpd19370): formula C12H2Cl6O2, charge 0, mass 388.0; SMILES Clc1cc2c(cc1Cl)Oc1c(Cl)c(Cl)c(Cl)c(Cl)c1O2; InChIKey WCYYQNSQJHPVMG-UHFFFAOYSA-N; synonyms 1,2,3,4,7,8-Hexachlorodibenzo-p-dioxin; 1,2,3,4,7,8-HxCDD; PCDD 66; KEGG C18100
1,2,3,6,7,8-Hexachlorodibenzodioxin (cpd19371): formula C12H2Cl6O2, charge 0, mass 388.0; SMILES Clc1cc2c(c(Cl)c1Cl)Oc1cc(Cl)c(Cl)c(Cl)c1O2; InChIKey YCLUIPQDHHPDJJ-UHFFFAOYSA-N; synonyms 1,2,3,6,7,8-Hexachlorodibenzo-p-dioxin; 1,2,3,6,7,8-HxCDD; PCDD 67; KEGG C18101
1,2,3,7,8,9-Hexachlorodibenzodioxin (cpd19372): formula C12H2Cl6O2, charge 0, mass 388.0; SMILES Clc1cc2c(c(Cl)c1Cl)Oc1c(cc(Cl)c(Cl)c1Cl)O2; InChIKey LGIRBUBHIWTVCK-UHFFFAOYSA-N; synonyms 1,2,3,7,8,9-Hexachlorodibenzo-p-dioxin; 1,2,3,7,8,9-HxCDD; PCDD 70; KEGG C18102
1,2,3,4,6,7,8-Heptachlorodibenzodioxin (cpd19373): formula C12HCl7O2, charge 0, mass 422.0; SMILES Clc1cc2c(c(Cl)c1Cl)Oc1c(Cl)c(Cl)c(Cl)c(Cl)c1O2; InChIKey WCLNVRQZUKYVAI-UHFFFAOYSA-N; synonyms 1,2,3,4,6,7,8-Heptachlorodibenzo-p-dioxin; 1,2,3,4,6,7,8-HpCDD; PCDD 73; KEGG C18103
2,3,7,8-Tetrachlorodibenzofuran (cpd19374): formula C12H4Cl4O, charge 0, mass 304.0; SMILES Clc1cc2oc3cc(Cl)c(Cl)cc3c2cc1Cl; InChIKey KSMVNVHUTQZITP-UHFFFAOYSA-N; synonyms 2,3,7,8-TCDF; PCDF 83; KEGG C18104
1,2,3,7,8-Pentachlorodibenzofuran (cpd19375): formula C12H3Cl5O, charge 0, mass 338.0; SMILES Clc1cc2oc3cc(Cl)c(Cl)c(Cl)c3c2cc1Cl; InChIKey SBMIVUVRFPGOEB-UHFFFAOYSA-N; synonyms 1,2,3,7,8-PeCDF; PCDF 94; KEGG C18105
2,3,4,7,8-Pentachlorodibenzofuran (cpd19376): formula C12H3Cl5O, charge 0, mass 338.0; SMILES Clc1cc2oc3c(Cl)c(Cl)c(Cl)cc3c2cc1Cl; InChIKey OGBQILNBLMPPDP-UHFFFAOYSA-N; synonyms 2,3,4,7,8-PeCDF; PCDF 114; KEGG C18106
1,2,3,4,7,8-Hexachlorodibenzofuran (cpd19377): formula C12H2Cl6O, charge 0, mass 372.0; SMILES Clc1cc2oc3c(Cl)c(Cl)c(Cl)c(Cl)c3c2cc1Cl; InChIKey LVYBAQIVPKCOEE-UHFFFAOYSA-N; synonyms 1,2,3,4,7,8-HxCDF; PCDF 118; KEGG C18107
1,2,3,7,8,9-Hexachlorodibenzofuran (cpd19378): formula C12H2Cl6O, charge 0, mass 372.0; SMILES Clc1cc2oc3cc(Cl)c(Cl)c(Cl)c3c2c(Cl)c1Cl; InChIKey PYUSJFJVDVSXIU-UHFFFAOYSA-N; synonyms 1,2,3,7,8,9-HxCDF; PCDF 124; KEGG C18108
1,2,3,6,7,8-Hexachlorodibenzofuran (cpd19379): formula C12H2Cl6O, charge 0, mass 372.0; SMILES Clc1cc2c(oc3cc(Cl)c(Cl)c(Cl)c32)c(Cl)c1Cl; InChIKey JEYJJJXOFWNEHN-UHFFFAOYSA-N; synonyms 1,2,3,6,7,8-HxCDF; PCDF 121; KEGG C18109
2,3,4,6,7,8-Hexachlorodibenzofuran (cpd19380): formula C12H2Cl6O, charge 0, mass 372.0; SMILES Clc1cc2c(oc3c(Cl)c(Cl)c(Cl)cc32)c(Cl)c1Cl; InChIKey XTAHLACQOVXINQ-UHFFFAOYSA-N; synonyms 2,3,4,6,7,8-HxCDF; PCDF 130; KEGG C18110
1,2,3,4,6,7,8-Heptachlorodibenzofuran (cpd19381): formula C12HCl7O, charge 0, mass 406.0; SMILES Clc1cc2c(oc3c(Cl)c(Cl)c(Cl)c(Cl)c32)c(Cl)c1Cl; InChIKey WDMKCPIVJOGHBF-UHFFFAOYSA-N; synonyms 1,2,3,4,6,7,8-HpCDF; PCDF 131; KEGG C18111
1,2,3,4,7,8,9-Heptachlorodibenzofuran (cpd19382): formula C12HCl7O, charge 0, mass 406.0; SMILES Clc1cc2oc3c(Cl)c(Cl)c(Cl)c(Cl)c3c2c(Cl)c1Cl; InChIKey VEZCTZWLJYWARH-UHFFFAOYSA-N; synonyms 1,2,3,4,7,8,9-HpCDF; PCDF 134; KEGG C18112
1,2,3,4,6,7,8,9-Octachlorodibenzofuran (cpd19383): formula C12Cl8O, charge 0, mass 440.0; SMILES Clc1c(Cl)c(Cl)c2c(oc3c(Cl)c(Cl)c(Cl)c(Cl)c32)c1Cl; InChIKey RHIROFAGUQOFLU-UHFFFAOYSA-N; synonyms OCDF; Octachlorodibenzofuran; PCDF 135; KEGG C18113
3,4,4',5-Tetrachlorobiphenyl (cpd19384): formula C12H6Cl4, charge 0, mass 290.0; SMILES Clc1ccc(-c2cc(Cl)c(Cl)c(Cl)c2)cc1; InChIKey BHWVLZJTVIYLIV-UHFFFAOYSA-N; synonyms PCB 81; KEGG C18114
3,4,5,3',4',5'-Hexachlorobiphenyl (cpd19385): formula C12H4Cl6, charge 0, mass 358.0; SMILES Clc1cc(-c2cc(Cl)c(Cl)c(Cl)c2)cc(Cl)c1Cl; InChIKey ZHLICBPIXDOFFG-UHFFFAOYSA-N; synonyms PCB 169; KEGG C18115
2,3,4,3',4'-Pentachlorobiphenyl (cpd19386): formula C12H5Cl5, charge 0, mass 324.0; SMILES Clc1ccc(-c2ccc(Cl)c(Cl)c2Cl)cc1Cl; InChIKey WIDHRBRBACOVOY-UHFFFAOYSA-N; synonyms PCB 105; KEGG C18116
2,3,4,4',5-Pentachlorobiphenyl (cpd19387): formula C12H5Cl5, charge 0, mass 324.0; SMILES Clc1ccc(-c2cc(Cl)c(Cl)c(Cl)c2Cl)cc1; InChIKey SXZSFWHOSHAKMN-UHFFFAOYSA-N; synonyms PCB 114; KEGG C18117
2,3',4,4',5-Pentachlorobiphenyl (cpd19388): formula C12H5Cl5, charge 0, mass 324.0; SMILES Clc1ccc(-c2cc(Cl)c(Cl)cc2Cl)cc1Cl; InChIKey IUTPYMGCWINGEY-UHFFFAOYSA-N; synonyms PCB 118; KEGG C18118
2,3',4,4',5'-Pentachlorobiphenyl (cpd19389): formula C12H5Cl5, charge 0, mass 324.0; SMILES Clc1ccc(-c2cc(Cl)c(Cl)c(Cl)c2)c(Cl)c1; InChIKey YAHNWSSFXMVPOU-UHFFFAOYSA-N; synonyms PCB 123; KEGG C18119
2,3,3',4,4',5-Hexachlorobiphenyl (cpd19390): formula C12H4Cl6, charge 0, mass 358.0; SMILES Clc1ccc(-c2cc(Cl)c(Cl)c(Cl)c2Cl)cc1Cl; InChIKey LCXMEXLGMKFLQO-UHFFFAOYSA-N; synonyms PCB 156; KEGG C18120
2,3,3',4,4',5'-Hexachlorobiphenyl (cpd19391): formula C12H4Cl6, charge 0, mass 358.0; SMILES Clc1cc(-c2ccc(Cl)c(Cl)c2Cl)cc(Cl)c1Cl; InChIKey YTWXDQVNPCIEOX-UHFFFAOYSA-N; synonyms PCB 157; KEGG C18121
2,3',4,4',5,5'-Hexachlorobiphenyl (cpd19392): formula C12H4Cl6, charge 0, mass 358.0; SMILES Clc1cc(Cl)c(-c2cc(Cl)c(Cl)c(Cl)c2)cc1Cl; InChIKey AZXHAWRMEPZSSV-UHFFFAOYSA-N; synonyms PCB 167; KEGG C18122
2,3,3',4,4',5,5'-Heptachlorobiphenyl (cpd19393): formula C12H3Cl7, charge 0, mass 392.0; SMILES Clc1cc(-c2cc(Cl)c(Cl)c(Cl)c2Cl)cc(Cl)c1Cl; InChIKey XUAWBXBYHDRROL-UHFFFAOYSA-N; synonyms PCB 189; KEGG C18123
Endrin (cpd19394): formula C12H8Cl6O, charge 0, mass 378.0; SMILES ClC1=C(Cl)[C@@]2(Cl)[C@H]3[C@H]([C@@H]4C[C@@H]3C3OC34)[C@@]1(Cl)C2(Cl)Cl; InChIKey DFBKLUNHFCTMDC-QINJUESRSA-N; KEGG C18124
1-Acyl-sn-glycero-3-phosphoserine (cpd19395): formula C7H12NO9PR, charge -1; SMILES *C(=O)OCC(O)COP(=O)([O-])OC[C@H]([NH3+])C(=O)[O-]; KEGG C18125; reaction: Acyl-CoA + 1-Acyl-sn-glycero-3-phosphoserine <=> CoA + ps_BS (rxn15903)
1-Acyl-sn-glycero-3-phosphoglycerol (cpd19396): formula C7H13O9PR, charge -1; SMILES *C(=O)OCC(O)COP(=O)([O-])OCC(O)CO; KEGG C18126; reaction: Acyl-CoA + 1-Acyl-sn-glycero-3-phosphoglycerol <=> CoA + Phosphatidylglycerol (rxn15904)
beta-Funaltrexamine (cpd19397): formula C25H31N2O6, charge 1, mass 454.0; SMILES COC(=O)/C=C/C(=O)N[C@@H]1CC[C@@]2(O)[C@H]3Cc4ccc(O)c5c4[C@@]2(CC[NH+]3CC2CC2)[C@H]1O5; InChIKey PQKHESYTSKMWFP-WZJCLRDWSA-O; synonyms beta-FNA; KEGG C18127
Naltrindole (cpd19398): formula C26H27N2O3, charge 1, mass 414.0; SMILES Oc1ccc2c3c1O[C@H]1c4[nH]c5ccccc5c4C[C@@]4(O)[C@@H](C2)[NH+](CC2CC2)CC[C@]314; InChIKey WIYUZYBFCWCCQJ-IFKAHUTRSA-O; synonyms NTI; KEGG C18128
Norbinaltorphimine (cpd19400): formula C40H44N3O6, charge 1, mass 661.0; SMILES Oc1ccc2c3c1O[C@H]1c4[nH]c5c(c4C[C@@]4(O)[C@@H](C2)N(CC2CC2)CC[C@]314)C[C@@]1(O)[C@H]2Cc3ccc(O)c4c3[C@@]1(CC[NH+]2CC1CC1)[C@H]5O4; InChIKey APSUXPSYBJVPPS-YAUKWVCOSA-O; synonyms norBNI; KEGG C18130
Dihydroechinofuran (cpd19404): formula C16H18O3, charge 0, mass 258.0; SMILES CC(C)=CCCC1=CC(C2=CC(=O)C=CC2=O)OC1; InChIKey MQVIMAJNAQWVSP-UHFFFAOYSA-N; KEGG C18134; reaction: Dihydroshikonofuran <=> 2 H+ + Dihydroechinofuran (rxn15916)